Orotate phosphoribosyltransferase (pyrE, b3642, UniProt P0A7E3); also called OPRT, OPRTase

Organism: Escherichia coli K-12 MG1655
EC: 2.4.2.10
General function: Involved in orotate phosphoribosyltransferase activity
Specific function: Catalyzes the transfer of a ribosyl phosphate group from 5-phosphoribose 1-diphosphate to orotate, leading to the formation of orotidine monophosphate (OMP)

Metabolites:
Orotic acid; Orotidylic acid; Phosphoribosyl pyrophosphate; Pyrophosphate

Gene Ontology:
Function: catalytic activity; orotate phosphoribosyltransferase activity; transferase activity; transferase activity, transferring glycosyl groups; transferase activity, transferring pentosyl groups
Process: cellular nitrogen compound metabolic process; metabolic process; nitrogen compound metabolic process; nucleobase, nucleoside and nucleotide metabolic process; nucleobase, nucleoside, nucleotide and nucleic acid metabolic process; nucleoside metabolic process; nucleoside phosphate metabolic process; nucleotide metabolic process; pyrimidine nucleotide biosynthetic process; pyrimidine nucleotide metabolic process

References:
PMID 9278503, PMID 7686882, PMID 16738553, PMID 8620002, PMID 6207018, PMID 6349999